# 1-Nitronaphthalene-7,8-oxide
KEGG compound C14802

## Properties
* Formula: C10H7NO3
* Exact mass: 189.0426
* Mol weight: 189.17

## Reactions
* 1-Nitronaphthalene + NADPH + Oxygen + H+ <=> 1-Nitronaphthalene-7,8-oxide + NADP+ + H2O (R07021, EC 1.14.14.1, 1.14.14.-)
* 1-Nitronaphthalene-7,8-oxide + Glutathione <=> 1-Nitro-7-hydroxy-8-glutathionyl-7,8-dihydronaphthalene (R07023, EC 2.5.1.18)
* 1-Nitronaphthalene-7,8-oxide + Glutathione <=> 1-Nitro-7-glutathionyl-8-hydroxy-7,8-dihydronaphthalene (R07024, EC 2.5.1.18)

## Pathways
* Metabolism of xenobiotics by cytochrome P450 (map00980)

## Cross-references
* PubChem: 17395800
* ChEBI: 34106
* J-GLOBAL: J2.789.430E
